Pathway figure: Cellular pathways leading to upregulation of COX-2 in neutrophils
Paper: Potentiation of neutrophil cyclooxygenase-2 by adenosine: an early anti-inflammatory signal. Jean-Sébastien Cadieux, et al. J Cell Sci. ;118(Pt 7):1437-1447. PMC2891968, F5
Automatic matches of the figure's words to Homo sapiens gene names (unchecked): LBP, CD14, TLR4

Caption: Cellular pathways leading to upregulation of COX-2 in neutrophils. Left: In adenosine-free conditions, the PI-3K and ERK pathways are primarily involved in the induction of COX-2, following engagement of formylated peptide receptor-1 (FPR1). Center: In response to LPS, the p38 pathway is almost exclusively solicited. Right: An elevation of intracellular cAMP concentrations can cause COX-2 induction, through a classic PKA-dependent activation of CREB, or through activation of the p38, PI-3K and ERK1/2 pathways. LBP, LPS-binding protein; TLR4, Toll-like receptor-4.
